Membrane Lipid Metabolism in Escherichia coli
Subsystem of Zhuang2011 - Ecoli FBA with membrane economics (BioModels MODEL1105030000), a genome-scale metabolic model of Escherichia coli. It holds 42 reactions and 15 genes.

- Flavin-adenine-dinucleotide-oxidized + Stearoyl-CoA-n-C180CoA ⇌ Flavin-adenine-dinucleotide-reduced + trans-Octadec-2-enoyl-CoA in the cytoplasm. acyl CoA dehydrogenase octadecanoyl CoA, encoded by fadE.
- Butanoyl-CoA + Flavin-adenine-dinucleotide-oxidized ⇌ Crotonoyl-CoA + Flavin-adenine-dinucleotide-reduced in the cytoplasm. acyl CoA dehydrogenase butanoyl CoA (EC 1.3.3.6, 1.3.8.1, 1.3.8.7), encoded by fadE.
- S-3-Hydroxybutanoyl-CoA ⇌ Crotonoyl-CoA + H2O in the cytoplasm. 3 hydroxyacyl CoA dehydratase 3 hydroxybutanoyl CoA (EC 4.2.1.150, 4.2.1.17, 4.2.1.55), encoded by fadB or fadJ.
- Flavin-adenine-dinucleotide-oxidized + Hexanoyl-CoA-n-C60CoA ⇌ Flavin-adenine-dinucleotide-reduced + trans-Hex-2-enoyl-CoA in the cytoplasm. acyl CoA dehydrogenase hexanoyl CoA (EC 1.3.99.3), encoded by fadE.
- Flavin-adenine-dinucleotide-oxidized + Octanoyl-CoA-n-C80CoA ⇌ Flavin-adenine-dinucleotide-reduced + trans-Oct-2-enoyl-CoA in the cytoplasm. acyl CoA dehydrogenase octanoyl CoA (EC 1.3.3.6, 1.3.8.7, 1.3.8.8), encoded by fadE.
- Decanoyl-CoA-n-C100CoA + Flavin-adenine-dinucleotide-oxidized ⇌ trans-Dec-2-enoyl-CoA + Flavin-adenine-dinucleotide-reduced in the cytoplasm. acyl CoA dehydrogenase decanoyl CoA (EC 1.3.99.3), encoded by fadE.
- S-3-Hydroxydecanoyl-CoA ⇌ trans-Dec-2-enoyl-CoA + H2O in the cytoplasm. 3 hydroxyacyl CoA dehydratase 3 hydroxydecanoyl CoA (EC 4.2.1.17, 4.2.1.74), encoded by fadB or fadJ.
- Dodecanoyl-CoA-n-C120CoA + Flavin-adenine-dinucleotide-oxidized ⇌ trans-Dodec-2-enoyl-CoA + Flavin-adenine-dinucleotide-reduced in the cytoplasm. acyl CoA dehydrogenase dodecanoyl CoA (EC 1.3.3.6, 1.3.8.7, 1.3.8.8), encoded by fadE.
- S-3-Hydroxydodecanoyl-CoA ⇌ trans-Dodec-2-enoyl-CoA + H2O in the cytoplasm. 3 hydroxyacyl CoA dehydratase 3 hydroxydodecanoyl CoA (EC 4.2.1.17, 4.2.1.74), encoded by fadB or fadJ.
- Flavin-adenine-dinucleotide-oxidized + Tetradecanoyl-CoA-n-C140CoA ⇌ Flavin-adenine-dinucleotide-reduced + trans-Tetradec-2-enoyl-CoA in the cytoplasm. acyl CoA dehydrogenase tetradecanoyl CoA (EC 1.3.3.6, 1.3.8.7, 1.3.8.8), encoded by fadE.
- Flavin-adenine-dinucleotide-oxidized + Palmitoyl-CoA-n-C160CoA ⇌ Flavin-adenine-dinucleotide-reduced + trans-Hexadec-2-enoyl-CoA in the cytoplasm. acyl CoA dehydrogenase hexadecanoyl CoA (EC 1.3.3.6, 1.3.8.7, 1.3.8.8), encoded by fadE.
- S-3-Hydroxyhexadecanoyl-CoA ⇌ H2O + trans-Hexadec-2-enoyl-CoA in the cytoplasm. 3 hydroxyacyl CoA dehydratase 3 hydroxyhexadecanoyl CoA (EC 4.2.1.17, 4.2.1.74), encoded by fadB or fadJ.
- S-3-Hydroxytetradecanoyl-CoA ⇌ H2O + trans-Tetradec-2-enoyl-CoA in the cytoplasm. 3 hydroxyacyl CoA dehydratase 3 hydroxytetradecanoyl CoA (EC 4.2.1.17, 4.2.1.74), encoded by fadB or fadJ.
- S-3-Hydroxyoctanoyl-CoA ⇌ H2O + trans-Oct-2-enoyl-CoA in the cytoplasm. 3 hydroxyacyl CoA dehydratase 3 hydroxyoctanoyl CoA (EC 4.2.1.17, 4.2.1.74), encoded by fadJ or fadB.
- S-3-Hydroxyhexanoyl-CoA ⇌ H2O + trans-Hex-2-enoyl-CoA in the cytoplasm. 3 hydroxyacyl CoA dehydratase 3 hydroxyhexanoyl CoA (EC 4.2.1.17, 4.2.1.74), encoded by fadB or fadJ.
- S-3-Hydroxyoctadecanoyl-CoA ⇌ H2O + trans-Octadec-2-enoyl-CoA in the cytoplasm. 3 hydroxyacyl CoA dehydratase 3 hydroxyoctadecanoyl CoA (EC 4.2.1.134, 4.2.1.17), encoded by fadB or fadJ.
- S-3-Hydroxybutanoyl-CoA + Nicotinamide-adenine-dinucleotide → Acetoacetyl-CoA + H + Nicotinamide-adenine-dinucleotide--reduced in the cytoplasm. 3 hydroxyacyl CoA dehydrogenase acetoacetyl CoA (EC 1.1.1.35), encoded by fadB or fadJ.
- 2 Acetyl-CoA ⇌ Acetoacetyl-CoA + Coenzyme-A in the cytoplasm. acetyl CoA C acetyltransferase (EC 2.3.1.9), encoded by atoB.
- Acetoacetyl-CoA + Coenzyme-A → 2 Acetyl-CoA in the cytoplasm. 3 ketoacyl CoA thiolase (EC 2.3.1.9), encoded by fadI or fadA.
- Acetyl-CoA + ATP + Bicarbonate → ADP + H + Malonyl-CoA + Phosphate in the cytoplasm. acetyl CoA carboxylase (EC 6.4.1.2), encoded by accA and accD and accB and accC.
- acyl-carrier-protein + Malonyl-CoA ⇌ Coenzyme-A + Malonyl-acyl-carrier-protein in the cytoplasm. Malonyl CoA ACP transacylase (EC 2.3.1.-, 2.3.1.0, 2.3.1.39), encoded by acpP and fabD.
- acyl-carrier-protein + Acetyl-CoA ⇌ Acetyl-ACP + Coenzyme-A in the cytoplasm. Acetyl CoA ACP transacylase (EC 2.3.1.-, 2.3.1.179, 2.3.1.180), encoded by acpP and fabH.
- Acetyl-ACP + H + Malonyl-acyl-carrier-protein → acyl-carrier-protein + Acetoacetyl-ACP + CO2 in the cytoplasm. beta ketoacyl ACP synthase (EC 2.3.1.-, 2.3.1.179, 2.3.1.180), encoded by fabB or fabF.
- 3-Oxohexanoyl-CoA + Coenzyme-A → Acetyl-CoA + Butanoyl-CoA in the cytoplasm. 3 ketoacyl CoA thiolase, encoded by fadA or fadI.
- Acetyl-CoA + H + Malonyl-acyl-carrier-protein → Acetoacetyl-ACP + CO2 + Coenzyme-A in the cytoplasm. beta ketoacyl ACP synthase 2 (EC 2.3.1.180), encoded by fabH.
- 3-Oxooctanoyl-CoA + Coenzyme-A → Acetyl-CoA + Hexanoyl-CoA-n-C60CoA in the cytoplasm. 3 ketoacyl CoA thiolase, encoded by fadI or fadA.
- 3-Oxodecanoyl-CoA + Coenzyme-A → Acetyl-CoA + Octanoyl-CoA-n-C80CoA in the cytoplasm. 3 ketoacyl CoA thiolase, encoded by fadI or fadA.
- 3-Oxododecanoyl-CoA + Coenzyme-A → Acetyl-CoA + Decanoyl-CoA-n-C100CoA in the cytoplasm. 3 ketoacyl CoA thiolase, encoded by fadI or fadA.
- 3-Oxotetradecanoyl-CoA + Coenzyme-A → Acetyl-CoA + Dodecanoyl-CoA-n-C120CoA in the cytoplasm. 3 ketoacyl CoA thiolase, encoded by fadA or fadI.
- 3-Oxohexadecanoyl-CoA + Coenzyme-A → Acetyl-CoA + Tetradecanoyl-CoA-n-C140CoA in the cytoplasm. 3 ketoacyl CoA thiolase, encoded by fadA or fadI.
- 3-Oxooctadecanoyl-CoA + Coenzyme-A → Acetyl-CoA + Palmitoyl-CoA-n-C160CoA in the cytoplasm. 3 ketoacyl CoA thiolase, encoded by fadA or fadI.
- H + Malonyl-acyl-carrier-protein → Acetyl-ACP + CO2 in the cytoplasm. Malonyl ACP decarboxylase (EC 2.3.1, 4.1.1.87), encoded by fabB.
- S-3-Hydroxyhexanoyl-CoA + Nicotinamide-adenine-dinucleotide → 3-Oxohexanoyl-CoA + H + Nicotinamide-adenine-dinucleotide--reduced in the cytoplasm. 3 hydroxyacyl CoA dehydrogenase 3 oxohexanoyl CoA (EC 1.1.1.211, 1.1.1.35), encoded by fadB or fadJ.
- S-3-Hydroxyoctanoyl-CoA + Nicotinamide-adenine-dinucleotide → 3-Oxooctanoyl-CoA + H + Nicotinamide-adenine-dinucleotide--reduced in the cytoplasm. 3 hydroxyacyl CoA dehydrogenase 3 oxooctanoyl CoA (EC 1.1.1.211, 1.1.1.35), encoded by fadJ or fadB.
- S-3-Hydroxydecanoyl-CoA + Nicotinamide-adenine-dinucleotide → 3-Oxodecanoyl-CoA + H + Nicotinamide-adenine-dinucleotide--reduced in the cytoplasm. 3 hydroxyacyl CoA dehydrogenase 3 oxodecanoyl CoA (EC 1.1.1.211, 1.1.1.35), encoded by fadB or fadJ.
- S-3-Hydroxydodecanoyl-CoA + Nicotinamide-adenine-dinucleotide → 3-Oxododecanoyl-CoA + H + Nicotinamide-adenine-dinucleotide--reduced in the cytoplasm. 3 hydroxyacyl CoA dehydrogenase 3 oxododecanoyl CoA (EC 1.1.1.211, 1.1.1.35), encoded by fadB or fadJ.
- S-3-Hydroxytetradecanoyl-CoA + Nicotinamide-adenine-dinucleotide → 3-Oxotetradecanoyl-CoA + H + Nicotinamide-adenine-dinucleotide--reduced in the cytoplasm. 3 hydroxyacyl CoA dehydrogenase 3 oxotetradecanoyl CoA (EC 1.1.1.211, 1.1.1.35), encoded by fadB or fadJ.
- S-3-Hydroxyhexadecanoyl-CoA + Nicotinamide-adenine-dinucleotide → 3-Oxohexadecanoyl-CoA + H + Nicotinamide-adenine-dinucleotide--reduced in the cytoplasm. 3 hydroxyacyl CoA dehydrogenase 3 oxohexadecanoyl CoA (EC 1.1.1.211, 1.1.1.35), encoded by fadB or fadJ.
- S-3-Hydroxyoctadecanoyl-CoA + Nicotinamide-adenine-dinucleotide → 3-Oxooctadecanoyl-CoA + H + Nicotinamide-adenine-dinucleotide--reduced in the cytoplasm. 3 hydroxyacyl CoA dehydrogenase 3 oxooctadecanoyl CoA (EC 1.1.1.35), encoded by fadB or fadJ.
- Hexadecenoyl-CoA-n-C161CoA → trans-Hexadec-2-enoyl-CoA in the cytoplasm. hexadecenoyl coa cis trans isomerization, encoded by fadB.
- Octadecenoyl-CoA-n-C181CoA → trans-Octadec-2-enoyl-CoA in the cytoplasm. Octadecenoyl coa cis trans isomerization, encoded by fadB.
- Tetradecenoyl-CoA-n-C141CoA → trans-Tetradec-2-enoyl-CoA in the cytoplasm. tetradecenoyl coa cis trans isomerization, encoded by fadB.

Genes: atoB, accA, accD, accB, accC, fadE, acpP, fabH, fadB, fadJ, fabB, fabF, fadI, fadA, fabD